Reaction class: C1b-C2b:*-*:C2b+C4a-C2b+C2b; C4a-C2b:O4a+*-*+C1c:C1b-C2b
KEGG reaction class RC01950 (atom-type changes at the reaction centre, the different atoms and the matched atoms)

Substrate-product pairs:
13(S)-HPOT / 12-Oxo-9(Z)-dodecenoic acid
9(S)-HPOT / 3,6-Nonadienal

Reactions:
9(S)-HPOT <=> 9-Oxononanoic acid + 3,6-Nonadienal (R07868)
13(S)-HPOT <=> 12-Oxo-9(Z)-dodecenoic acid + 3-Hexenal (R07870)

Pathways:
alpha-Linolenic acid metabolism (rn00592)
Biosynthesis of secondary metabolites (rn01110)

Orthologs:
hydroperoxide lyase [EC:4.1.2.-] (K10528)
